TTs (C30) biosynthesis by the MVA pathway, directed to lupane- and ursan-types of pentacyclic triterpenoids (TT)
Mechanistic Insights into the Metabolic Pathways and Neuroprotective Potential of Pentacyclic Triterpenoids: In-Depth Analysis of Betulin, Betulinic, and Ursolic Acids. Mihai Adrian Socaciu, et al. Biomolecules. 2026 Jan;16(1). PMC12839437, F1

Schematic overview of TTs (C30) biosynthesis by the MVA pathway, directed to lupane- and ursan-types of pentacyclic triterpenoids (TT). MVA-mevalonic acid, IPP(C5)-Isopentenyl diphosphate, FPP(C15)-Farnesyl diphosphate, SQE-Squalene epoxidase, and P450-Cytochrome P450
